Organism: Homo sapiens
Modification: acetylation

Substrates and sites (the sources may list a subunit or partner of the modifying enzyme):
- H3-3B: Lys10 [SIGNOR; PMID 34811519]; Lys15 [SIGNOR; PMID 34811519]
- H3-4: Lys10 [SIGNOR; PMID 34811519]; Lys15 [SIGNOR; PMID 34811519]
- H3-5: Lys10 [SIGNOR; PMID 34811519]; Lys15 [SIGNOR; PMID 34811519]
- H3-7: Lys10 [SIGNOR; PMID 34811519]; Lys15 [SIGNOR; PMID 34811519]
- H3C13: Lys10 [SIGNOR; PMID 34811519]; Lys15 [SIGNOR; PMID 34811519]
- H3C3: Lys10 [SIGNOR; PMID 34811519]; Lys15 [SIGNOR; PMID 34811519]
- H3Y1: Lys10 [SIGNOR; PMID 34811519]
- H3Y2: Lys10 [SIGNOR; PMID 34811519]

Enzyme: TADA3
Protein name: Transcriptional adapter 3